Pyridoxal (cpd00215) in ModelSEED biochemistry

formula C8H9NO3, charge 0, mass 167.0; SMILES Cc1ncc(CO)c(C=O)c1O; InChIKey RADKZDMFGJYCBB-UHFFFAOYSA-N

Synonyms: 3-HYDROXY-5-(HYDROXYMETHYL)-2-METHYLISONICOTINALDEHYDE; 3-hydroxy-5-(hydroxymethyl)-2-methylpyridine-4-carbaldehyde; pyridoxaldehyde

KEGG C00250; MetaCyc PYRIDOXAL; ChEBI 17310; BiGG pydx

Formed in:
- H2O + Pyridoxal phosphate => Phosphate + Pyridoxal (rxn00123, EC 3.1.3.74)
- NADP + Pyridoxol <=> NADPH + H+ + Pyridoxal (rxn01249, EC 1.1.1.65)
- H2O + O2 + PM => NH3 + H2O2 + Pyridoxal (rxn01251, EC 1.4.3.5)
- O2 + Pyridoxol => H2O2 + Pyridoxal (rxn01252, EC 1.1.3.12, 1.4.3.5)
- Pyruvate + PM <=> L-Alanine + Pyridoxal (rxn01253, EC 2.6.1.30)
- Oxaloacetate + PM <=> L-Aspartate + Pyridoxal (rxn01254, EC 2.6.1.31)
- 2-Oxoglutarate + PM <=> D-Glutamate + Pyridoxal (rxn04071, EC 2.6.1.54)
- 2 H2O2 + PM => 2 H2O + 0.5 O2 + NH3 + Pyridoxal (rxn09566)
- Pyridoxal [outside] <=> Pyridoxal [inside] (rxn12666)
- NAD + Pyridoxol <=> NADH + H+ + Pyridoxal (rxn53350)
Consumed in:
- ATP + Pyridoxal <=> ADP + Pyridoxal phosphate + H+ (rxn00124, EC 2.7.1.35)
- NAD + Pyridoxal <=> NADH + H+ + 4-Pyridoxolactone (rxn01248, EC 1.1.1.107)
- H2O + O2 + Pyridoxal <=> 3 H+ + O2- + 4-Pyridoxate (rxn01250, EC 1.2.3.1, 1.2.3.8)
- H2O + O2 + Pyridoxal => H2O2 + H+ + 4-Pyridoxate (rxn11559, EC 1.2.3.1, 1.2.3.8)